Pathway: 1-deoxy-D-xylulose 5-phosphate biosynthesis
Organism: Vibrio cholerae serotype O1 (strain M66-2)

Class: Metabolic intermediate biosynthesis

Sub-pathway: 1-deoxy-D-xylulose 5-phosphate from D-glyceraldehyde 3-phosphate and pyruvate
Step 1 of 1: 1-deoxy-D-xylulose-5-phosphate synthase, gene dxs (VCM66_0846), UniProt C3LTD9, EC 2.2.1.7
  D-glyceraldehyde 3-phosphate + pyruvate + H(+) = 1-deoxy-D-xylulose 5-phosphate + CO2 [RHEA:12605]
  Cofactors: Mg(2+), thiamine diphosphate
  Evidence for the pathway: by sequence model
